3-deoxy-D-manno-octulosonate biosynthesis in Francisella tularensis subsp. novicida (strain ATCC 15482 / CCUG 33449 / U112)

Class: Carbohydrate biosynthesis

Sub-pathway: 3-deoxy-D-manno-octulosonate from D-ribulose 5-phosphate
Step 2 of 3: 2-dehydro-3-deoxyphosphooctonate aldolase, gene kdsA (FTN_0611), UniProt A0Q5J1, EC 2.5.1.55
  D-arabinose 5-phosphate + phosphoenolpyruvate + H2O = 3-deoxy-alpha-D-manno-2-octulosonate-8-phosphate + phosphate [RHEA:14053]
  Location: Cytoplasm
  Evidence for the pathway: by sequence model
